Organism: Escherichia coli K-12 MG1655
EC: 4.2.1.17
General function: Involved in catalytic activity
Specific function: Could possibly oxidize fatty acids using specific components

## Reactions
Crotonoyl-CoA + Water <=> 3-Hydroxybutanoyl-CoA
(3S)-3-Hydroxyacyl-CoA <=> trans-2,3-Dehydroacyl-CoA + trans-3-Enoyl-CoA + Water
Crotonoyl-CoA + Water => (3S)-3-hydroxyacyl-CoA + (3S)-3-Hydroxyacyl-CoA
(2E)-5-Methylhexa-2,4-dienoyl-CoA + Water => 3-Hydroxy-5-methylhex-4-enoyl-CoA
Water + 5-Carboxy-2-pentenoyl-CoA => (3S)-3-Hydroxyadipyl-CoA
a trans-2-enoyl-CoA => Water + (3S)-3-hydroxyacyl-CoA
(3S)-3-hydroxyacyl-CoA + NAD => NADH + Hydrogen ion + a 3-oxoacyl-CoA
Crotonoyl-CoA => Water + 3-Hydroxybutyryl-CoA
3-Hydroxybutyryl-CoA + NAD => NADH + Hydrogen ion + Acetoacetyl-CoA
(2E)-Octenoyl-CoA => Water + (S)-Hydroxyoctanoyl-CoA
trans-Octadec-2-enoyl-CoA + Trans-Octadec-2-enoyl-CoA => (S)-3-Hydroxyoctadecanoyl-CoA + Water
(S)-3-Hydroxyoctadecanoyl-CoA + NAD => NADH + Hydrogen ion + 3-Oxooctadecanoyl-CoA
2,3-didehydroadipyl-CoA + Water => 3-Hydroxyadipyl-CoA
3-Hydroxyadipyl-CoA <=> 2,3-dehydroadipyl-CoA + Water
(3S)-3-hydroxyacyl-CoA => trans-2(or 3)-enoyl-CoA + Water

## Metabolites
(2E)-5-Methylhexa-2,4-dienoyl-CoA; (2E)-Decenoyl-CoA; (2E)-Dodecenoyl-CoA; (2E)-Hexadecenoyl-CoA; (2E)-Octenoyl-CoA; (2E)-Tetradecenoyl-CoA; (3S)-3-Hydroxyadipyl-CoA; (S)-3-Hydroxybutanoyl-CoA; (S)-3-Hydroxydodecanoyl-CoA; (S)-3-Hydroxyhexadecanoyl-CoA; (S)-3-Hydroxyisobutyryl-CoA; (S)-3-Hydroxyoctadecanoyl-CoA; (S)-3-Hydroxytetradecanoyl-CoA; (S)-Hydroxydecanoyl-CoA; (S)-Hydroxyhexanoyl-CoA; (S)-Hydroxyoctanoyl-CoA; 2-(1,2-Epoxy-1,2-dihydrophenyl)acetyl-CoA; 2-Oxepin-2(3H)-ylideneacetyl-CoA; 3-Hydroxy-5-methylhex-4-enoyl-CoA; 3-Hydroxyadipyl-CoA; 3-Hydroxybutyryl-CoA; 3-Hydroxyisovaleryl-CoA; 3-Methylcrotonyl-CoA; 3-Oxodecanoyl-CoA; 3-Oxododecanoyl-CoA; 3-Oxohexadecanoyl-CoA; 3-Oxohexanoyl-CoA; 3-Oxooctadecanoyl-CoA; 3-Oxooctanoyl-CoA; 3-Oxotetradecanoyl-CoA; 5-Carboxy-2-pentenoyl-CoA; Acetoacetyl-CoA; Acrylyl-CoA; Crotonoyl-CoA; Hydrogen ion; Methacrylyl-CoA; NAD; NADH; Tiglyl-CoA; trans-2-Hexenoyl-CoA; Trans-Octadec-2-enoyl-CoA; Water

## Gene Ontology
Function: catalytic activity
Process: metabolic process

## References
PMID 9097039, PMID 9278503, PMID 10766858, PMID 9748275, PMID 16738553

Protein: Probable enoyl-CoA hydratase paaF (paaF, b1393, UniProt P76082)